Equation: GDP-beta-L-colitose + NAD(+) = GDP-4-dehydro-3,6-dideoxy-alpha-D-mannose + NADH + H(+)
Left side:
- GDP-beta-L-colitose [GDP-β-L-colitose(2−)]: CHEBI:73932; formula C16H23N5O14P2, charge -2; SMILES C[C@@H]1O[C@H](OP(=O)([O-])OP(=O)([O-])OC[C@H]2O[C@@H](n3cnc4c(=O)[nH]c(N)nc43)[C@H](O)[C@@H]2O)[C@@H](O)C[C@@H]1O
- NAD(+) [NAD(1−)]: CHEBI:57540; formula C21H26N7O14P2, charge -1; SMILES NC(=O)c1ccc[n+]([C@@H]2O[C@H](COP(=O)([O-])OP(=O)([O-])OC[C@H]3O[C@@H](n4cnc5c(N)ncnc54)[C@H](O)[C@@H]3O)[C@@H](O)[C@H]2O)c1
Right side:
- GDP-4-dehydro-3,6-dideoxy-alpha-D-mannose [GDP-4-dehydro-3,6-dideoxy-α-D-mannose(2−)]: CHEBI:73931; formula C16H21N5O14P2, charge -2; SMILES C[C@H]1O[C@H](OP(=O)([O-])OP(=O)([O-])OC[C@H]2O[C@@H](n3cnc4c(=O)[nH]c(N)nc43)[C@H](O)[C@@H]2O)[C@@H](O)CC1=O
- NADH [NADH(2−)]: CHEBI:57945; formula C21H27N7O14P2, charge -2; SMILES NC(=O)C1=CN([C@@H]2O[C@H](COP(=O)([O-])OP(=O)([O-])OC[C@H]3O[C@@H](n4cnc5c(N)ncnc54)[C@H](O)[C@@H]3O)[C@@H](O)[C@H]2O)C=CC1
- H(+) [hydron]: CHEBI:15378; formula H, charge 1; SMILES [H+]
Reaction SMILES (left to right): C[C@@H]1O[C@H](OP(=O)([O-])OP(=O)([O-])OC[C@H]2O[C@@H](N3/C=N\C4=C3N=C(N)NC4=O)[C@H](O)[C@@H]2O)[C@@H](O)C[C@@H]1O.NC(=O)C1=CC=C[N+]([C@@H]2O[C@H](COP(=O)([O-])OP(=O)([O-])OC[C@H]3O[C@@H](N4C=NC5=C4N=CN=C5N)[C@H](O)[C@@H]3O)[C@@H](O)[C@H]2O)=C1>>C[C@H]1O[C@H](OP(=O)([O-])OP(=O)([O-])OC[C@H]2O[C@@H](N3/C=N\C4=C3N=C(N)NC4=O)[C@H](O)[C@@H]2O)[C@@H](O)CC1=O.NC(=O)C1=CN([C@@H]2O[C@H](COP(=O)([O-])OP(=O)([O-])OC[C@H]3O[C@@H](N4C=NC5=C4N=CN=C5N)[C@H](O)[C@@H]3O)[C@@H](O)[C@H]2O)C=CC1.[H+]
Status: approved, chemically balanced.

Enzymes curated in Swiss-Prot (1 proteins, 1 organisms):
- Yersinia pseudotuberculosis: colC (G4WJD3; experimental; PMID:15610039)

Literature: PMID:15610039

Enzyme classification: EC 1.1.1.356, GDP-L-colitose synthase
Cross-references: MetaCyc RXN-8955; KEGG R10420
Rhea entry RHEA:36567.
